Kinetic measurements of one enzymatic reaction
Pyrobaculum aerophilum: 4-alpha-glucanotransferase (EC 2.4.1.25), PAE1209 (Q8ZXM0). Source: Amylomaltase of Pyrobaculum aerophilum IM2 produces thermoreversible starch gels (PMID 16151092).
  forward direction; rate law Michaelis-Menten; recombinant; pH 6.7, 80 °C; Km(Maltotriose) 0.0037 ± 0.0005 M, concentration(Maltotriose) 0 to 0.05 M, kcat/Km(Maltotriose) 3.1e+04 M^-1 s^-1, kcat 115 ± 5 s^-1
  forward direction; inhibited by Acarbose; rate law Competitive inhibition; recombinant; pH 6.7, 80 °C; concentration(Maltotriose) 0 to 0.025 M, Ki(Acarbose) 0.0015 ± 0.0005 M, concentration(Acarbose) 2.5e-05 to 0.005 M

Reaction: 2 Maltotriose <-> D-Glucose + Maltopentaose (SABIO-RK)
MetaNetX Reaction: MNXR130598